Glycan: (GlcNAc)6 (Man)3 (Asn)1
KEGG glycan G13029

Properties:
Mass: 1705.6 (Asn)
Composition: (GlcNAc)6 (Man)3 (Asn)1

Cross-references:
GlyTouCan: G83717YJ
JCGGDB: JCGG-STR016147
